Organism: Ralstonia pickettii (strain 12J)

Sub-pathway: protein N(6)-(lipoyl)lysine from octanoyl-[acyl-carrier-protein]
Step 1 of 2: Octanoyltransferase, gene lipB (Rpic_0179), UniProt B2UE02, EC 2.3.1.181
  octanoyl-[ACP] + L-lysyl-[protein] = N(6)-octanoyl-L-lysyl-[protein] + holo-[ACP] + H(+) [RHEA:17665]
  Location: Cytoplasm
  Function: Catalyzes the transfer of endogenously produced octanoic acid from octanoyl-acyl-carrier-protein onto the lipoyl domains of lipoate-dependent enzymes. Lipoyl-ACP can also act as a substrate although octanoyl-ACP is likely to be the physiological substrate.
  Evidence for the pathway: by sequence model
Step 2 of 2: Lipoyl synthase, gene lipA (Rpic_0178), UniProt B2UE01, EC 2.8.1.8
  [[Fe-S] cluster scaffold protein carrying a second [4Fe-4S](2+) cluster] + N(6)-octanoyl-L-lysyl-[protein] + 2 oxidized [2Fe-2S]-[ferredoxin] + 2 S-adenosyl-L-methionine + 4 H(+) = [[Fe-S] cluster scaffold protein] + N(6)-[(R)-dihydrolipoyl]-L-lysyl-[protein] + 4 Fe(3+) + 2 hydrogen sulfide + 2 5'-deoxyadenosine + 2 L-methionine + 2 reduced [2Fe-2S]-[ferredoxin] [RHEA:16585]
  Cofactors: [4Fe-4S] cluster
  Location: Cytoplasm
  Function: Catalyzes the radical-mediated insertion of two sulfur atoms into the C-6 and C-8 positions of the octanoyl moiety bound to the lipoyl domains of lipoate-dependent enzymes, thereby converting the octanoylated domains into lipoylated derivatives.
  Evidence for the pathway: by sequence model

Pathway: protein lipoylation via endogenous pathway (protein modification) in Ralstonia pickettii (strain 12J).
